tri-methyl hexacosanoate (cpd16050) in ModelSEED biochemistry

formula C29H57O2, charge -1, mass 437.0

BiGG tmhexc

Formed in:
- 2 NADPH + 3 H+ + D-methylmalonyl-CoA + dimethyl lignoceric acid <=> H2O + 2 NADP + CoA + CO2 + tri-methyl hexacosanoate (rxn10715)
Consumed in:
- 2 NADPH + 3 H+ + D-methylmalonyl-CoA + tri-methyl hexacosanoate <=> H2O + 2 NADP + CoA + CO2 + tetra-methyl octacosanoate (rxn10738)